EC 2.7.11.24: mitogen-activated protein kinase (BRENDA) (part 20 of 24)

Cloning (continued):
- p38alpha active mutants subcloned into vector pET-28a and expressed in Rosetta strain of Escherichia coli; Mus musculus [Diskin 2007]
- p38alpha MAP kinase expression in Escherichia coli strain BL21(DE3) as His-tagged protein with a thrombin cleavage site; Mus musculus [Bukhtiyarova 2004]
- phylogenetic tree of kinases derived from the kinase core sequence, overview, overexpression as GST-fusion protein under control of the galactose-inducible GAL1 promotor in Escherichia coli, determination of 5'-end sequences; Saccharomyces cerevisiae [Zhu 2000]
- quantitative RT-PCR enzyme expression analysis; Mus musculus [Koeberle 2015]
- recombinant expression of C-terminally His6-tagged p38alpha in Escherichia coli strain BL21 (DE3) RIL; Homo sapiens [Kumar 2013]
- recombinant expression of GST-tagged enzyme; Mus musculus, Homo sapiens [Bardwell 2015]
- recombinant expression of GST-tagged MPK3 in Escherichia coli; Arabidopsis thaliana [Leissing 2016]
- recombinant expression of GST-tagged MPK4 in Escherichia coli; Arabidopsis thaliana [Leissing 2016]
- recombinant expression of GST-tagged MPK6 in Escherichia coli; Arabidopsis thaliana [Leissing 2016]
- recombinant expression of GST-tagged MPK6, coexpression of His-tagged BES1 and GST-tagged MPK6 in Nicotiana benthamiana, interaction analysis; Arabidopsis thaliana [Kang 2015]
- recombinant expression of His-tagged MPK6; Arabidopsis thaliana [Kohoutova 2015]
- recombinant expression of wild-type and mutant 0P-ERK2 proteins in Escherichia coli strain BL21(DE3); Rattus norvegicus [Xiao 2015]
- transient expression of wild-type and mutant p38alpha in HEK-293 cells; Homo sapiens [Beenstock 2014]
- transient expression of wild-type and mutant p38beta in HEK-293 cells; Homo sapiens [Beenstock 2014]

Purification:
- a SP Fastflow column, a Mono S column, and a Sephacryl S200 column are used; Homo sapiens [Kamenecka 2009]
- ammonium sulfate precipitation, Q Sepharose column chromatography, phenyl Sepharose column chromatography, Mono QTM column chromatography, poly-L-Lys-agarose column chromatography, and Sephadex G25 gel filtration; Solanum lycopersicum [Ding 2018]
- elicitor-induced MAPK is purified from the protein extract of cells by anion-exchange chromatography; Solanum peruvianum [Hyun 2010]
- ERK1 and p38alpha kinase purified by NiNTA column; synthetic construct [Fernandes 2007]
- gel filtration; Homo sapiens [ter Haar 2007]
- glutathione-Sepharose column chromatography; Homo sapiens [Naidu 2016]
- GST- and His-tags are used in the purification experiments; Homo sapiens [Kawai 2009]
- His-tagged p38 MAP kinase; Homo sapiens [Patel 2008]
- Ni-NTA agarose column chromatography; Arabidopsis thaliana [Rayapuram 2018]
- nickel column chromatography; Solanum lycopersicum [Chen 2018]
- p38alpha active mutants, by gel filtration, on Ni2+-column; Mus musculus [Diskin 2007]
- partially purified from maize by Q-Sepharose FF, Phenyl-Sepharose FF, Resource Q, Mono QTM 5/50 GL, poly-L-lysine agarose, and Superdex 75 prep-grade columns; Zea mays [Ding 2009]
- purification of synaptosomes; Rattus norvegicus [Samuvel 2005]
- recombinant 0P-ERK2 wild-type and mutants from Escherichia coli strain BL21(DE3); Rattus norvegicus [Xiao 2015]
- recombinant C-terminally His6-tagged p38alpha from Escherichia coli strain BL21 (DE3) RIL by nickel affinity chromatography and gel filtration; Homo sapiens [Kumar 2013]
- recombinant GST-tagged MPK3 by affinity chromatography from Escherichia coli; Arabidopsis thaliana [Leissing 2016]
- recombinant GST-tagged MPK4 by affinity chromatography from Escherichia coli; Arabidopsis thaliana [Leissing 2016]
- recombinant GST-tagged MPK6 by affinity chromatography from Escherichia coli; Arabidopsis thaliana [Leissing 2016]
- recombinant GST-tagged p38 isozyme alpha from Escherichia coli strain BL21(DE3) by two steps of ion exchange chromatography to homogeneity, the recombinant enzyme is detagged; Mus musculus [Szafranska 2005b]
- recombinant His-tagged enzyme from Escherichia coli by affinity chromatography; Echinococcus multilocularis [Gelmedin 2008]
- recombinant His-tagged isozyme p38alpha MAPK from Escherichia coli by nickel affinity chromatography; Homo sapiens [Kim 2008]
- recombinant His-tagged MPK6 by metal affinity chromatography, the His-tag is cleaved off by TEV protease; Arabidopsis thaliana [Kohoutova 2015]
- recombinant His-tagged p38 isozyme alpha from Escherichia coli strain BL21(DE3) by nickel affinity and ion exchange chromatography to over 98% purity, removal of the His-tag by thrombin is required for propper enzyme purification and activation; Homo sapiens [Szafranska 2005a]
- recombinant His-tagged p38alpha from Escherichia coli strain BL21(DE3) by nickel affinity and anion exchange chromatography to homogeneity; Mus musculus [Zhang 2008]
- recombinant His-tagged p38alpha MAP kinase from Escherichia coli strain BL21(DE3) by nickel chelate affinity chromatohgraphy, dialysis, and ion exchange chromatography to homogeneity, the His-tag is cleaved off by thrombin; Mus musculus [Bukhtiyarova 2004]
- recombinant wild-type and mutant enzymes from Escherichia coli strain BL21(DE3) by anion exchange chromatography and gel filtration for non-tagged proteins, His6-tagged proteins are purified by nickel affinity chromatography; Homo sapiens [Shaw 2008]

Application:
- 21 putative poplar MAPK genes identified and located within the poplar genome, distributed over 12 of the 19 poplar chromosomes; Populus trichocarpa [Nicole 2006]
- MAPK signal transduction pathway plays a pivotal role in the immune responses of snail hemocytes. ERK appears to strongly regulate cell motility. ERK, JNK and p38 contribute to phagocytosis-mediated signal transduction. ERK also plays a major role in oxidative burst activation and the encapsulation of trematode larvae by snail hemocytes; Lymnaea stagnalis, Biomphalaria glabrata [Zelck 2007]
- Trichoderma asperellum exerts its protective effect on plants through activation of the TIPK gene, a MAPK that is involved in signal transduction pathways of defense responses, TIPK is a homolog of wound-induced MAPKs. Plants overexpressing TIPK are more resistant to pathogenic bacterial attack than control plants, even in the absence of Trichoderma preinoculation; Cucumis sativus [Shoresh 2006]
- a role for active Hog1 in maintaining signaling specificity under conditions of persistently high external osmolarity; Saccharomyces cerevisiae [Westfall 2006]
- constitutively active p38 MAPK serves an essential, permissive role in mechanically induced changes in ERK activation and in the accumulation of hyaluronan-rich extracellular matrices that serve a key role in joint development, constitutively active p38 influences the duration and extent of ERK1/2 activation and hyperphosphorylation of one of its downstream targets c-Fos; Gallus gallus [Lewthwaite 2006]
- increased phosphorylation at M phase is dependent on MAPK, controls several major steps in the spindle checkpoint; Xenopus laevis [Zhao 2006]
- indirect interactions between neuronal MAPK and peripheral insulin-like signaling in response to environmental stimuli (temperature, H2O2); Caenorhabditis elegans [Wolf 2007]
- p38 MAPK signalling pathway has a role in mediating immune and stress response in fish, shows more than 85% identity to the mammalian homolog p38alpha, contains the conserved phosphorylation motif TGY located in the activation loop of the kinase; Salmo salar [Hansen 2007]
- phosphorylated ERK2 has an increased capacity to form dimers relative to unphosphorylated ERK2, dimerization of SAPKalphaI/JNK2 displays no dependence on phosphorylation; Homo sapiens [Wilsbacher 2006]
- analysis (HitHunter EFC binding assay can be used to select compounds that specifically target inactive kinase); Homo sapiens [Zaman 2006]
- analysis (a concept and implementation of a new simple inhibitor screening method applicable for a broad range of human proteins by using transformed bacteria is reported); Homo sapiens [Kawai 2009]
- analysis (crystal structure of the MAP kinase binding domain of human MAP kinase phosphatase MKP5); Homo sapiens [Tao 2007]
- analysis (development of a protein chip consisting of a silicone elastomer microwell array with recombinant enzyme covalently attached to the wells via a 3-glycidoxypropyltrimethoxysilane crosslinker for large scale activity assay, overview); Saccharomyces cerevisiae [Zhu 2000]
- analysis (the use of 3'-UTR elements to regulate tissue-specific expression of pmk-2 provides a mechanism that endows context specificity to p38 paralogues); Caenorhabditis elegans [Andrusiak 2016]
- drug development (Echinococcus multilocularis MPK2 is a promising target for the development of drugs against alveolar echinococcosis); Echinococcus multilocularis [Gelmedin 2008]
- drug development (MAPKs are targets for drug development); Mus musculus, Homo sapiens, Rattus norvegicus, Sus scrofa, Oryctolagus cuniculus, Canis lupus familiaris [Ravingerova 2003]
- drug development (kinase inhibitors modulate proliferation of leukemia cells, the MEK/ERK inhibitor, PD098059, in combination with either SP600125, an inhibitor of N-terminal c-jun kinases, or LY294002, a PI3K inhibitor, could have clinical value); Homo sapiens [Champelovier 2007]
- drug development (p38 MAPK inhibitors have significant therapeutic potential for the treatment of rheumatoid arthritis, inflammatory bowel disease, osteoporosis, and many other diseases where aberrant cytokine signaling is the driver of disease); Homo sapiens [Pettus 2008]
- medicine (ERK signaling is involved in cell cycle progression, cellular transformation and differentation. Spatial distribution and temporal qualities of ERK can markedly alter the qualitative and quantitative features of downstream signaling to immediate early genes and the expression of immediate early genes-encoded protein products. Targeting of ERK/DEF domain signaling axis may be beneficial in many cancers); Rattus norvegicus [Murphy 2006]
- medicine (Echinococcus multilocularis metacestode is able to sense epidermal growth factor from the host which results in an activation of the parasites MAP kinase cascade. MPK1 contains all amino acid residues characteristic for MAP kinases, including a conserved TEY motif which identifies the protein as a member of the ERK subfamily of MAP kinases); Echinococcus multilocularis [Spiliotis 2006]
- medicine (JNK inhibitors are expected to be effective therapeutic agents against a variety of diseases); Homo sapiens [De 2010]
- medicine (JNK1 has emerged as an attractive target for diabetes therapy, since JNK1 is believed to play a key role in linking obesity and insulin resistance); Homo sapiens [Humphries 2009]
- medicine (JNK3 may be a promising target for the treatment of neurodegenerative diseases such as Parkinsons disease, Alzheimers disease and other CNS disorders); Homo sapiens [Shin 2009]
- medicine (MAPKs are a molecular targets for pharmacological treatment of inflammatory lung diseases); Homo sapiens [Pelaia 2003]
- medicine (MAPKs are therapeutic targets in cardiac pathology); Homo sapiens [Ravingerova 2003]
- medicine (MG132 may be used as a pharmacological inhibitor of cardiac hypertrophy); Rattus norvegicus [Chen 2010]
- medicine (RO4927350 represents a novel therapeutic modality in cancers with aberrant MAPK pathway activation); Homo sapiens [Daouti 2009]
- medicine (c-Jun N-terminal kinase might be another therapeutic target in liver neoplasms); Rattus norvegicus [Hanajiri 2009]
- medicine (inhibition of JNK by nobiletin may imply its usefulness for the treatment of cardiovascular diseases relevant to vascular smooth muscle cells growth); Bos taurus [Zhou 2009]
- medicine (inhibition of p38 alpha mitogen-activated protein kinase is a promising therapeutic strategy for the treatment of cytokine-driven disorders like inflammatory bowel disease or rheumatoid arthritis); Mus musculus [Koch 2010]
- medicine (p38 MAP kinase inhibition constitutes a promising therapeutic strategy for treatment of chronic inflammatory diseases, based upon its potential to inhibit key pathways driving the inflammatory and destructive processes in these debilitating diseases); Homo sapiens [Hope 2009]
- medicine (p38 mitogen-activated protein kinase is a promising target for the treatment of chronic inflammatory diseases such as rheumatoid arthritis); Mammalia [Karcher 2009]
- medicine (p38alpha is an attractive target for small molecule drug discovery); Homo sapiens [Wurz 2010]
- medicine (results indicate that AZD6244 can enhance tumor cell radiosensitivity in vitro and in vivo and suggest that this effect involves an increase in mitotic catastrophe); Homo sapiens [Chung 2009]
- medicine (role in immune response to the spirochete of Borrelia burgdorferi mediated by CD4+ T cells, p38 MAP kinase pathway mediates production of IFN-gamma in response to a specific antigen, IL-12 contributes to IFN-gamma production by Borrelia burgdorferi specific effector Th1 cells); Mus musculus [Hedrick 2006]
- medicine (small-molecule inhibitors of JNK1 activity might be developed as therapeutics against diabetes); Mus musculus, Homo sapiens [Yao 2009]
- medicine (targeting JNK inhibition in the CNS may prove to protect against neurodegenerative insults, by either inhibiting JNK activation in neurons associated with increased apoptosis or preventing the inflammatory response in glial cells); Mus musculus [Pocivavsek 2009]
- medicine (the inhibitors of Erk1 or antioxidants may be exploited for prevention of cadmium-induced neurodegenerative diseases); Rattus norvegicus, Homo sapiens [Chen 2008]
- medicine (the inhibitors of Erk2 or antioxidants may be exploited for prevention of cadmium-induced neurodegenerative diseases); Homo sapiens [Chen 2008]
- medicine (the inhibitors of Erk2, or antioxidants may be exploited for prevention of cadmium-induced neurodegenerative diseases); Rattus norvegicus [Chen 2008]
- medicine (the inhibitors of JNK or antioxidants may be exploited for prevention of cadmium-induced neurodegenerative diseases); Homo sapiens [Chen 2008]
- medicine (the inhibitors of JNK, or antioxidants may be exploited for prevention of cadmium-induced neurodegenerative diseases); Rattus norvegicus [Chen 2008]
- medicine (the study provides evidence on the existence of unknown cyanobacterial toxic metabolites that affect in vitro biomarkers of tumor promotion, i.e. activation of MAPKs); Rattus norvegicus [Blaha 2010]
- medicine (the study suggests the possible importance in pediatric myelodysplastic syndrome of p38MAPK signaling pathway which may be a future therapeutic target); Homo sapiens [da Costa 2010]
- medicine (therapeutic inhibition of JNK1 may provide a potential solution in type-2 diabetes mellitus); Homo sapiens [Shin 2009]
- pharmacology (MAPKs are targets for inhibitors and pharmacological drug development); Mus musculus, Homo sapiens, Rattus norvegicus, Sus scrofa, Oryctolagus cuniculus, Canis lupus familiaris [Ravingerova 2003]
- pharmacology (protein scaffolds, e.g. of MAP kinases, provide a flexible platform for reprogramming cellular responses and could be exploited to engineer cells with novel therapeutic and biotechnological functions); Saccharomyces cerevisiae [Bashor 2008]

References:
[Zhu 2000] Zhu, H.; Klemic, J.F.; Chang, S.; Bertone, P.; Casamayor, A.; Klemic, K.G.; Smith, D.; Gerstein, M.; Reed, M.A.; Snyder, M. Analysis of yeast protein kinases using protein chips (2000), Nat. Genet., 26, 283-289.
[Szafranska 2005a] Szafranska, A.E.; Luo, X.; Dalby, K.N. Following in vitro activation of mitogen-activated protein kinases by mass spectrometry and tryptic peptide analysis: purifying fully activated p38 mitogen-activated protein kinase alpha (2005), Anal. Biochem., 336, 1-10.
[Pelaia 2003] Pelaia, G.; Cuda, G.; Vatrella, A.; Fratto, D.; Tagliaferri, P.; Maselli, R.; Costanzo, F.S.; Marsico, S.A. Mitogen-activated protein kinases: new molecular targets for pharmacological treatment of inflammatory lung diseases (2003), Curr. Med. Chem., 2, 131-141.
[Szafranska 2005b] Szafranska, A.E.; Dalby, K.N. Kinetic mechanism for p38 MAP kinase alpha. A partial rapid-equilibrium random-order ternary-complex mechanism for the phosphorylation of a protein substrate (2005), FEBS J., 272, 4631-4645.
[Samuvel 2005] Samuvel, D.J.; Jayanthi, L.D.; Bhat, N.R.; Ramamoorthy, S. A role for p38 mitogen-activated protein kinase in the regulation of the serotonin transporter: evidence for distinct cellular mechanisms involved in transporter surface expression (2005), J. Neurosci., 25, 29-41.
[Ravingerova 2003] Ravingerova, T.; Barancik, M.; Strniskova, M. Mitogen-activated protein kinases: a new therapeutic target in cardiac pathology (2003), Mol. Cell. Biochem., 247, 127-138.
[Bukhtiyarova 2004] Bukhtiyarova, M.; Northrop, K.; Chai, X.; Casper, D.; Karpusas, M.; Springman, E. Improved expression, purification, and crystallization of p38alpha MAP kinase (2004), Protein Expr. Purif., 37, 154-161.
[Fernandes 2007] Fernandes, N.; Bailey, D.E.; Vanvranken, D.L.; Allbritton, N.L. Use of docking peptides to design modular substrates with high efficiency for mitogen-activated protein kinase extracellular signal-regulated kinase (2007), ACS Chem. Biol., 2, 665-673.
[Diskin 2007] Diskin, R.; Engelberg, D.; Livnah, O. High-resolution diffracting crystals of intrinsically active p38alpha MAP kinase: a case study for low-throughput approaches (2007), Acta Crystallogr. Sect. D, 63, 260-265.
[Zaman 2006] Zaman, G.J.; van der Lee, M.M.; Kok, J.J.; Nelissen, R.L.; Loomans, E.E. Enzyme fragment complementation binding assay for p38alpha mitogen-activated protein kinase to study the binding kinetics of enzyme inhibitors (2006), Assay Drug Dev. Technol., 4, 411-420.
[Wilsbacher 2006] Wilsbacher, J.L.; Juang, Y.C.; Khokhlatchev, A.V.; Gallagher, E.; Binns, D.; Goldsmith, E.J.; Cobb, M.H. Characterization of mitogen-activated protein kinase (MAPK) dimers (2006), Biochemistry, 45, 13175-13182.
[Nicole 2006] Nicole, M.C.; Hamel, L.P.; Morency, M.J.; Beaudoin, N.; Ellis, B.E.; Seguin, A. MAP-ping genomic organization and organ-specific expression profiles of poplar MAP kinases and MAP kinase kinases (2006), BMC Genet., 7, 223.
[Zhao 2006] Zhao, Y.; Chen, R.H. Mps1 phosphorylation by MAP kinase is required for kinetochore localization of spindle-checkpoint proteins (2006), Curr. Biol., 16, 1764-1769.
[Zelck 2007] Zelck, U.E.; Gege, B.E.; Schmid, S. Specific inhibitors of mitogen-activated protein kinase and PI3-K pathways impair immune responses by hemocytes of trematode intermediate host snails (2007), Dev. Comp. Immunol., 31, 321-331.
[Westfall 2006] Westfall, P.J.; Thorner, J. Analysis of mitogen-activated protein kinase signaling specificity in response to hyperosmotic stress: use of an analog-sensitive HOG1 allele (2006), Eukaryot. Cell, 5, 1215-1228.
[Champelovier 2007] Champelovier, P.; El Atifi, M.; Pautre, V.; Rostaing, B.; Berger, F.; Seigneurin, D. Specific inhibition of basal mitogen-activated protein kinases and phosphatidylinositol 3 kinase activities in leukemia cells: a possible therapeutic role for the kinase inhibitors (2007), Exp. Hematol., 36, 28-36.
[Hedrick 2006] Hedrick, M.N.; Olson, C.M.; Conze, D.B.; Bates, T.C.; Rincon, M.; Anguita, J. Control of Borrelia burgdorferi-specific CD4+-T-cell effector function by interleukin-12- and T-cell receptor-induced p38 mitogen-activated protein kinase activity (2006), Infect. Immun., 74, 5713-5717.
[Spiliotis 2006] Spiliotis, M.; Konrad, C.; Gelmedin, V.; Tappe, D.; Brueckner, S.; Moesch, H.U.; Brehm, K. Characterisation of EmMPK1, an ERK-like MAP kinase from Echinococcus multilocularis which is activated in response to human epidermal growth factor (2006), Int. J. Parasitol., 36, 1097-1112.
[Lewthwaite 2006] Lewthwaite, J.C.; Bastow, E.R.; Lamb, K.J.; Blenis, J.; Wheeler-Jones, C.P.; Pitsillides, A.A. A specific mechanomodulatory role for p38 MAPK in embryonic joint articular surface cell MEK-ERK pathway regulation (2006), J. Biol. Chem., 281, 11011-11018.
[ter Haar 2007] ter Haar, E.; Prabhakar, P.; Prabakhar, P.; Liu, X.; Lepre, C. Crystal structure of the p38 alpha-MAPKAP kinase 2 heterodimer (2007), J. Biol. Chem., 282, 9733-9739.
[Wolf 2007] Wolf, M.; Nunes, F.; Henkel, A.; Heinick, A.; Paul, R.J. The MAP kinase JNK-1 of Caenorhabditis elegans: Location, activation, and influences over temperature-dependent insulin-like signaling, stress responses, and fitness (2007), J. Cell. Physiol., 214, 721-729.
[Hansen 2007] Hansen, T.E.; Jorgensen, J.B. Cloning and characterisation of p38 MAP kinase from Atlantic salmon A kinase important for regulating salmon TNF-2 and IL-1beta expression (2007), Mol. Immunol., 44, 3137-3146.
[Shoresh 2006] Shoresh, M.; Gal-On, A.; Leibman, D.; Chet, I. Characterization of a mitogen-activated protein kinase gene from cucumber required for trichoderma-conferred plant resistance (2006), Plant Physiol., 142, 1169-1179.
[Tao 2007] Tao, X.; Tong, L. Crystal structure of the MAP kinase binding domain and the catalytic domain of human MKP5 (2007), Protein Sci., 16, 880-886.
[Murphy 2006] Murphy, L.O.; Blenis, J. MAPK signal specificity: the right place at the right time (2006), Trends Biochem. Sci., 31, 268-275.
[Patel 2008] Patel, R.; Lebrun, L.A.; Wang, S.; Howett, L.J.; Thompson, P.A.; Appleman, J.R.; Li, B. ATLAS - a high-throughput affinity-based screening technology for soluble proteins: technology application using p38 MAP kinase (2008), Assay Drug Dev. Technol., 6, 55-68.
[Gelmedin 2008] Gelmedin, V.; Caballero-Gamiz, R.; Brehm, K. Characterization and inhibition of a p38-like mitogen-activated protein kinase (MAPK) from Echinococcus multilocularis: antiparasitic activities of p38 MAPK inhibitors (2008), Biochem. Pharmacol., 76, 1068-1081.
[Kim 2008] Kim, D.K.; Lim, J.H.; Lee, J.A.; Dewang, P.M. Synthesis and biological evaluation of trisubstituted imidazole derivatives as inhibitors of p38alpha mitogen-activated protein kinase (2008), Bioorg. Med. Chem. Lett., 18, 4006-4010.
[Chen 2008] Chen, L.; Liu, L.; Huang, S. Cadmium activates the mitogen-activated protein kinase (MAPK) pathway via induction of reactive oxygen species and inhibition of protein phosphatases 2A and 5 (2008), Free Radic. Biol. Med., 45, 1035-1044.
[Zhang 2008] Zhang, Y.Y.; Mei, Z.Q.; Wu, J.W.; Wang, Z.X. Enzymatic activity and substrate specificity of mitogen-activated protein kinase p38alpha in different phosphorylation states (2008), J. Biol. Chem., 283, 26591-26601.
[Pettus 2008] Pettus, L.H.; Xu, S.; Cao, G.Q.; Chakrabarti, P.P.; Rzasa, R.M.; Sham, K.; Wurz, R.P.; Zhang, D.; Middleton, S.; Henkle, B.; Plant, M.H.; Saris, C.J.; Sherman, L.; Wong, L.M.; Powers, D.A.; Tudor, Y.; Yu, V.; Lee, M.R.; Syed, R.; Hsieh, F.; Tasker, A.S. 3-amino-7-phthalazinylbenzoisoxazoles as a novel class of potent, selective, and orally available inhibitors of p38alpha mitogen-activated protein kinase (2008), J. Med. Chem., 51, 6280-6292.
[Shaw 2008] Shaw, D.; Wang, S.M.; Villasenor, A.G.; Tsing, S.; Walter, D.; Browner, M.F.; Barnett, J.; Kuglstatter, A. The crystal structure of JNK2 reveals conformational flexibility in the MAP kinase insert and indicates its involvement in the regulation of catalytic activity (2008), J. Mol. Biol., 383, 885-893.
[Bashor 2008] Bashor, C.J.; Helman, N.C.; Yan, S.; Lim, W.A. Using engineered scaffold interactions to reshape MAP kinase pathway signaling dynamics (2008), Science, 319, 1539-1543.
[Chen 2010] Chen, B.; Ma, Y.; Meng, R.; Xiong, Z.; Zhang, C.; Chen, G.; Zhang, A.; Dong, Y. MG132, a proteasome inhibitor, attenuates pressure-overload-induced cardiac hypertrophy in rats by modulation of mitogen-activated protein kinase signals (2010), Acta Biochim. Biophys. Sin. (Shanghai), 42, 253-258.
[Kawai 2009] Kawai, K.; Saito, A.; Sudo, T.; Osada, H. A p38 mitogen-activated protein kinase inhibitor screening method using growth recovery of Escherichia coli as an index (2009), Anal. Biochem., 388, 128-133.
[Pocivavsek 2009] Pocivavsek, A.; Rebeck, G.W. Inhibition of c-Jun N-terminal kinase increases apoE expression in vitro and in vivo (2009), Biochem. Biophys. Res. Commun., 387, 516-520.
[Humphries 2009] Humphries, P.S.; Lafontaine, J.A.; Agree, C.S.; Alexander, D.; Chen, P.; Do, Q.Q.; Li, L.Y.; Lunney, E.A.; Rajapakse, R.J.; Siegel, K.; Timofeevski, S.L.; Wang, T.; Wilhite, D.M. Synthesis and SAR of 4-substituted-2-aminopyrimidines as novel c-Jun N-terminal kinase (JNK) inhibitors (2009), Bioorg. Med. Chem. Lett., 19, 2099-2102.
[Shin 2009] Shin, Y.; Chen, W.; Habel, J.; Duckett, D.; Ling, Y.Y.; Koenig, M.; He, Y.; Vojkovsky, T.; LoGrasso, P.; Kamenecka, T.M. Synthesis and SAR of piperazine amides as novel c-jun N-terminal kinase (JNK) inhibitors (2009), Bioorg. Med. Chem. Lett., 19, 3344-3347.
[Wurz 2010] Wurz, R.P.; Pettus, L.H.; Henkle, B.; Sherman, L.; Plant, M.; Miner, K.; McBride, H.J.; Wong, L.M.; Saris, C.J.; Lee, M.R.; Chmait, S.; Mohr, C.; Hsieh, F.; Tasker, A.S. Part 2: Structure-activity relationship (SAR) investigations of fused pyrazoles as potent, selective and orally available inhibitors of p38alpha mitogen-activated protein kinase (2010), Bioorg. Med. Chem. Lett., 20, 1680-1684.
[De 2010] De, S.K.; Chen, V.; Stebbins, J.L.; Chen, L.H.; Cellitti, J.F.; Machleidt, T.; Barile, E.; Riel-Mehan, M.; Dahl, R.; Yang, L.; Emdadi, A.; Murphy, R.; Pellecchia, M. Synthesis and optimization of thiadiazole derivatives as a novel class of substrate competitive c-Jun N-terminal kinase inhibitors (2010), Bioorg. Med. Chem., 18, 590-596.
[Hyun 2010] Hyun, T.K.; Havlicek, L.; Strnad, M.; Roitsch, T. Trisubstituted purines are useful tools for developing potent plant mitogen-activated protein kinase inhibitors (2010), Biosci. Biotechnol. Biochem., 74, 553-557.
[Daouti 2009] Daouti, S.; Wang, H.; Li, W.H.; Higgins, B.; Kolinsky, K.; Packman, K.; Specian, A.; Kong, N.; Huby, N.; Wen, Y.; Xiang, Q.; Podlaski, F.J.; He, Y.; Fotouhi, N.; Heimbrook, D.; Niu, H. Characterization of a novel mitogen-activated protein kinase kinase 1/2 inhibitor with a unique mechanism of action for cancer therapy (2009), Cancer Res., 69, 1924-1932.
[Chung 2009] Chung, E.J.; Brown, A.P.; Asano, H.; Mandler, M.; Burgan, W.E.; Carter, D.; Camphausen, K.; Citrin, D. In vitro and in vivo radiosensitization with AZD6244 (ARRY-142886), an inhibitor of mitogen-activated protein kinase/extracellular signal-regulated kinase 1/2 kinase (2009), Clin. Cancer Res., 15, 3050-3057.
[Zhou 2009] Zhou, C.H.; Wu, X.H.; Wu, Y.Q. Nobiletin, a dietary phytochemical, inhibits vascular smooth muscle cells proliferation via calcium-mediated c-Jun N-terminal kinases pathway (2009), Eur. J. Pharmacol., 615, 55-60.
[Yao 2009] Yao, K.; Cho, Y.Y.; Bode, A.M.; Vummenthala, A.; Park, J.G.; Liu, K.; Pang, Y.P.; Dong, Z. A selective small-molecule inhibitor of c-Jun N-terminal kinase 1 (2009), FEBS Lett., 583, 2208-2212.
[Kamenecka 2009] Kamenecka, T.; Habel, J.; Duckett, D.; Chen, W.; Ling, Y.Y.; Frackowiak, B.; Jiang, R.; Shin, Y.; Song, X.; LoGrasso, P. Structure-activity relationships and X-ray structures describing the selectivity of aminopyrazole inhibitors for c-Jun N-terminal kinase 3 (JNK3) over p38 (2009), J. Biol. Chem., 284, 12853-12861.
[Hanajiri 2009] Hanajiri, K.; Mitsui, H.; Maruyama, T.; Hashimoto, N.; Sata, M.; Omata, M. Echographic detection of diethylnitrosamine-induced liver tumors in rats and the effect of the intratumoral injection of an inhibitor of c-Jun N-terminal kinase (2009), J. Gastroenterol. Hepatol., 24, 866-871.
[Karcher 2009] Karcher, S.C.; Laufer, S.A. Aza-analogue dibenzepinone scaffolds as p38 mitogen-activated protein kinase inhibitors: design, synthesis, and biological data of inhibitors with improved physicochemical properties (2009), J. Med. Chem., 52, 1778-1782.
[Koch 2010] Koch, P.; Jahns, H.; Schattel, V.; Goettert, M.; Laufer, S. Pyridinylquinoxalines and pyridinylpyridopyrazines as lead compounds for novel p38 alpha mitogen-activated protein kinase inhibitors (2010), J. Med. Chem., 53, 1128-1137.
[Hope 2009] Hope, H.R.; Anderson, G.D.; Burnette, B.L.; Compton, R.P.; Devraj, R.V.; Hirsch, J.L.; Keith, R.H.; Li, X.; Mbalaviele, G.; Messing, D.M.; Saabye, M.J.; Schindler, J.F.; Selness, S.R.; Stillwell, L.I.; Webb, E.G.; Zhang, J.; Monahan, J.B. Anti-inflammatory properties of a novel N-phenyl pyridinone inhibitor of p38 mitogen-activated protein kinase: preclinical-to-clinical translation (2009), J. Pharmacol. Exp. Ther., 331, 882-895.
[da Costa 2010] da Costa, S.V.; Roela, R.A.; Junqueira, M.S.; Arantes, C.; Brentani, M.M. The role of p38 mitogen-activated protein kinase in serum-induced leukemia inhibitory factor secretion by bone marrow stromal cells from pediatric myelodysplastic syndromes (2010), Leuk. Res., 34, 507-512.
[Ding 2009] Ding, H.; Zhang, A.; Wang, J.; Lu, R.; Zhang, H.; Zhang, J.; Jiang, M. Identity of an ABA-activated 46 kDa mitogen-activated protein kinase from Zea mays leaves: partial purification, identification and characterization (2009), Planta, 230, 239-251.
[Blaha 2010] Blaha, L.; Babica, P.; Hilscherova, K.; Upham, B.L. Inhibition of gap-junctional intercellular communication and activation of mitogen-activated protein kinases by cyanobacterial extracts--indications of novel tumor-promoting cyanotoxins? (2010), Toxicon, 55, 126-134.
[Xiao 2015] Xiao, Y.; Warner, L.R.; Latham, M.P.; Ahn, N.G.; Pardi, A. Structure-based assignment of Ile, Leu, and Val methyl groups in the active and inactive forms of the mitogen-activated protein kinase extracellular signal-regulated kinase 2 (2015), Biochemistry, 54, 4307-4319.
[Leissing 2016] Leissing, F.; Nomoto, M.; Bocola, M.; Schwaneberg, U.; Tada, Y.; Conrath, U.; Beckers, G.J. Substrate thiophosphorylation by Arabidopsis mitogen-activated protein kinases (2016), BMC Plant Biol., 16, 48.
[Koeberle 2015] Koeberle, A.; Pergola, C.; Shindou, H.; Koeberle, S.C.; Shimizu, T.; Laufer, S.A.; Werz, O. Role of p38 mitogen-activated protein kinase in linking stearoyl-CoA desaturase-1 activity with endoplasmic reticulum homeostasis (2015), FASEB J., 29, 2439-2449.
[Kumar 2013] Kumar, G.; Zettl, H.; Page, R.; Peti, W. Structural basis for the regulation of the mitogen-activated protein (MAP) kinase p38alpha by the dual specificity phosphatase 16 MAP kinase binding domain in solution (2013), J. Biol. Chem., 288, 28347-28356.
[Beenstock 2014] Beenstock, J.; Ben-Yehuda, S.; Melamed, D.; Admon, A.; Livnah, O.; Ahn, N.; Engelberg, D. The p38beta mitogen-activated protein kinase possesses an intrinsic autophosphorylation activity, generated by a short region composed of the alpha-G helix and MAPK insert (2014), J. Biol. Chem., 289, 23546-23556.
[Bardwell 2015] Bardwell, A.J.; Bardwell, L. Two hydrophobic residues can determine the specificity of mitogen-activated protein kinase docking interactions (2015), J. Biol. Chem., 290, 26661-26674.
[Andrusiak 2016] Andrusiak, M.G.; Jin, Y. Context specificity of stress-activated mitogen-activated protein (MAP) kinase signaling: the story as told by Caenorhabditis elegans (2016), J. Biol. Chem., 291, 7796-7804.
[Kohoutova 2015] Kohoutova, L.; Kourova, H.; Nagy, S.K.; Volc, J.; Halada, P.; Meszaros, T.; Meskiene, I.; Boegre, L.; Binarova, P. The Arabidopsis mitogen-activated protein kinase 6 is associated with gamma-tubulin on microtubules, phosphorylates EB1c and maintains spindle orientation under nitrosative stress (2015), New Phytol., 207, 1061-1074.
[Kang 2015] Kang, S.; Yang, F.; Li, L.; Chen, H.; Chen, S.; Zhang, J. The Arabidopsis transcription factor brassinosteroid insensitive1-ethyl methanesulfonate-suppressor1 is a direct substrate of mitogen-activated protein kinase6 and regulates immunity (2015), Plant Physiol., 167, 1076-1086.
[Naidu 2016] Naidu, S.; Sutherland, C.; Zhang, Y.; Risco, A.; de la Vega, L.; Caunt, C.; Hastie, C.; Lamont, D.; Torrente, L.; Chowdhry, S.; Benjamin, I.; Keyse, S.; Cuenda, A.; Dinkova-Kostovaa, A. Heat shock factor 1 is a substrate for p38 mitogen-activated protein kinases (2016), Mol. Cell. Biol., 36, 2403-2417 .
[Rayapuram 2018] Rayapuram, N.; Bigeard, J.; Alhoraibi, H.; Bonhomme, L.; Hesse, A.; Vinh, J.; Hirt, H.; Pflieger, D. Quantitative phosphoproteomic analysis reveals shared and specific targets of Arabidopsis mitogen-activated protein kinases (MAPKs) MPK3, MPK4, and MPK6 (2018), Mol. Cell. Proteomics, 17, 61-80 .
[Chen 2018] Chen, L.; Yang, D.; Zhang, Y.; Wu, L.; Zhang, Y.; Ye, L.; Pan, C.; He, Y.; Huang, L.; Ruan, Y.L.; Lu, G. Evidence for a specific and critical role of mitogen-activated protein kinase 20 in uni-to-binucleate transition of microgametogenesis in tomato (2018), New Phytol., 219, 176-194 .
[Ding 2018] Ding, H.; He, J.; Wu, Y.; Wu, X.; Ge, C.; Wang, Y.; Zhong, S.; Peiter, E.; Liang, J.; Xu, W. The tomato mitogen-activated protein kinase SlMPK1 is as a negative regulator of the high-temperature stress response (2018), Plant Physiol., 177, 633-651 .